D-Mannose 6-phosphate = D-Fructose 6-phosphate ( Aminosugars metabolism )

Organism: Homo sapiens
Source: INOH (Pathway Commons 12) MI0020453

Steps:

(1) Isomerization
Inputs: D-Fructose 6-phosphate
Outputs: D-Mannose 6-phosphate
Reversible.
Takes place in: cell
Catalysed by: MPI
Follows, from another pathway: D-Glucosamine 6-phosphate + H2O = D-Fructose 6-phosphate + NH3 ( Aminosugars metabolism )

Members (1): MPI